Iduronate 2-sulfatase (gene IDS, UniProt P22304, HMDBP01594); also called Alpha-L-iduronate sulfate sulfatase, Iduronate 2-sulfatase 14 kDa chain, Iduronate 2-sulfatase 42 kDa chain, Idursulfase

Organism: Homo sapiens
EC: 3.1.6.13
Location: Lysosome
General function: Involved in catalytic activity
Specific function: Required for the lysosomal degradation of heparan sulfate and dermatan sulfate.
Domains: Sulfatase (PF00884)

Reactions
reaction R07812 (experimental data)
reaction R07821 (experimental data)

Associated metabolites
Calcium; Dermatan sulfate; Sulfate; Water; Heparan sulfate

Pathways
Glycosaminoglycan degradation (map00531); Lysosome (map04142)

Gene Ontology
Biological process: carbohydrate metabolic process; chondroitin sulfate catabolic process
Cellular component: lysosomal lumen
Function: catalytic activity; hydrolase activity; hydrolase activity, acting on ester bonds; sulfuric ester hydrolase activity
Molecular function: iduronate-2-sulfatase activity; metal ion binding
Process: metabolic process

References
PMID 19159218, PMID 15489334, PMID 15772651, PMID 2122463, PMID 8244397, PMID 8717057, PMID 8530090, PMID 8490623, PMID 8111411, PMID 1303211, PMID 1284597, PMID 8281149, PMID 7981716, PMID 7866405, PMID 7887413, PMID 7728156, PMID 7581397, PMID 7599640, PMID 8940265, PMID 8566953, PMID 8664909, PMID 8830188, PMID 9222763, PMID 9375851, PMID 9266380, PMID 9875019, PMID 9660053, PMID 9921913, PMID 10215411, PMID 9452044, PMID 10671065, PMID 9501270, PMID 9762601, PMID 10220152, PMID 10447264, PMID 9950361, PMID 10838181, PMID 11015461, PMID 11731225, PMID 11683780, PMID 12794697, PMID 12655569, PMID 16699754